Pathway figure: The calcineurin-NFAT and MEK1-ERK1/2 signaling module
Paper: Direct and Indirect Interactions between Calcineurin-NFAT and MEK1-Extracellular Signal-Regulated Kinase 1/2 Signaling Pathways Regulate Cardiac Gene Expression and Cellular Growth. Bastiano Sanna, et al. Mol Cell Biol. 2005 Feb;25(3):865-878. PMC544001, F11

Caption: Model of the calcineurin-NFAT and MEK1-ERK1/2 signaling module. While calcineurin-NFAT and MEK1-ERK1/2 receive input from stimuli that either mobilize intracellular calcium or result in Ras activation, the full effectiveness of either pathway likely requires simultaneous input from G-protein-coupled receptors (GPCRs), receptor tyrosine kinases (RTKs), and other ill-defined stimuli. All four proteins can form a complex in cardiomyocytes, likely serving as a means of coordinating regulation through at least one direct mechanism involving ERK-mediated phosphorylation of NFAT, which does not alter nuclear translocation but instead influences DNA binding activity of NFAT. Once in the nucleus through the sole action of calcineurin, NFAT can regulate gene expression in coordination with ERK signaling through direct effects on AP-1, GATA4, and other cofactors. It is uncertain if the entire four-protein complex can translocate to the nucleus with NFAT or if only ERK becomes associated with NFAT localized at specific DNA binding sites, permitting additional ERK-regulated events on transcription.
